# 2alpha-Hydroxytaxusin
KEGG compound C22520

Reactions
  2alpha-Hydroxytaxusin + [Reduced NADPH---hemoprotein reductase] + Oxygen <=> 2alpha,7beta-Dihydroxytaxusin + [Oxidized NADPH---hemoprotein reductase] + H2O (R13018, EC 1.14.14.182)
  Taxusin + [Reduced NADPH---hemoprotein reductase] + Oxygen <=> 2alpha-Hydroxytaxusin + [Oxidized NADPH---hemoprotein reductase] + H2O (R13019, EC 1.14.14.183)
